# quillaic acid 3-O-Xyl/L-Rha-1,3-(Gal-1,2)-GlcA-28-O-Fuc alpha-1,2-rhamnosyltransferase
KEGG ortholog K26489
Symbol: UGT91AR1
EC: 2.4.1.-

Reactions catalysed
Quillaic acid 3-O-beta-D-xylosyl-1,3-(beta-D-galactosyl-1,2)-beta-D-glucuronide-28-O-beta-D-fucoside + UDP-L-rhamnose <=> Quillaic acid 3-O-beta-D-xylosyl-1,3-(beta-D-galactosyl-1,2)-beta-D-glucuronide-28-O-alpha-L-rhamnosyl-1,2-beta-D-fucoside + UDP (R13157)
Quillaic acid 3-O-alpha-L-rhamnosyl-1,3-(beta-D-galactosyl-1,2)-beta-D-glucuronide-28-O-beta-D-fucoside + UDP-L-rhamnose <=> Quillaic acid 3-O-alpha-L-rhamnosyl-1,3-(beta-D-galactosyl-1,2)-beta-D-glucuronide-28-O-alpha-L-rhamnosyl-1,2-beta-D-fucoside + UDP (R13158)

Pathways
Biosynthesis of various plant secondary metabolites (map00999)
Metabolic pathways (map01100)
Biosynthesis of secondary metabolites (map01110)

Modules
QS-7 biosynthesis, 2,3-epoxysqualene => QS-7 (M00971)

Functional classification
Glycosyltransferase reactions [br08203.html] > Other reactions

References
Reed J et al. Elucidation of the pathway for biosynthesis of saponin adjuvants from the soapbark tree. Science 379:1252-1264 (2023) doi:10.1126/science.adf3727
